The DUF3575 Putative Porin (DUF3575) Family (TC 9.B.171)

Transporter Classification Database family. Class 9: Incompletely Characterized Transport Systems; subclass 9.B: Putative transport proteins.

The DUF3575 family consists of putative porins with about 170 - 220 aas, an N-terminal signal sequence and about 8 TMSs.